Pathway figure: Mechanisms related to mitochondria include mitophagy, oxidative stress, proteostasis and mitochondrial dynamics
Paper: Mitochondrial homeostasis in bone aging: Unraveling dysfunctional pathways and developing precision therapies. Yu Zhang, et al. Fundam Res. 2026 May;6(3). PMC13247487, F1
Candidate Homo sapiens genes, from OCR of the figure and alias matching: PINK1, SMAD1, SMAD5

Caption: The mechanisms related to mitochondria include mitophagy, oxidative stress, proteostasis and mitochondrial dynamics. Abnormalities in these signaling pathways can lead to bone-related diseases. We then reviewed some therapeutic directions for bone aging diseases based on the alterations in mitochondrial structures and functions
